Organism: Homo sapiens

Complexes listed under this subunit:
ARP3-WHAMM complex: [this subunit], WHAMM [CORUM; PMID 23087206]

Subunit: ACTR3